AMP biosynthesis via de novo pathway in Maricaulis maris (strain MCS10) (Caulobacter maris)

Class: Purine metabolism

Sub-pathway: AMP from IMP
Step 1 of 2: Adenylosuccinate synthetase, gene purA (Mmar10_0558), UniProt Q0AS86, EC 6.3.4.4
  IMP + L-aspartate + GTP = N(6)-(1,2-dicarboxyethyl)-AMP + GDP + phosphate + 2 H(+) [RHEA:15753]
  Cofactors: Mg(2+)
  Location: Cytoplasm
  Function: Plays an important role in the de novo pathway of purine nucleotide biosynthesis. Catalyzes the first committed step in the biosynthesis of AMP from IMP.
  Evidence for the pathway: by sequence model
